Pathway: acetyl-CoA biosynthesis
Organism: Clostridium botulinum (strain Kyoto / Type A2)

Class: Metabolic intermediate biosynthesis

Sub-pathway: acetyl-CoA from acetate
Step 1 of 2: Acetate kinase, gene ackA (CLM_2753), UniProt C1FSN0, EC 2.7.2.1
  acetate + ATP = acetyl phosphate + ADP [RHEA:11352]
  Cofactors: Mg(2+), Mn(2+)
  Location: Cytoplasm
  Evidence for the pathway: by sequence model
